L-alanyl-L-leucine + H2O = L-leucine + L-alanine
Rhea reaction RHEA:37291

Left side:
- L-alanyl-L-leucine [Ala-Leu zwitterion]: CHEBI:74389; formula C9H18N2O3, charge 0; SMILES CC(C)C[C@H](NC(=O)[C@H](C)[NH3+])C(=O)[O-]
- H2O [water]: CHEBI:15377; formula H2O, charge 0; SMILES O
Right side:
- L-leucine [L-leucine zwitterion]: CHEBI:57427; formula C6H13NO2, charge 0; SMILES CC(C)C[C@H]([NH3+])C(=O)[O-]
- L-alanine [L-alanine zwitterion]: CHEBI:57972; formula C3H7NO2, charge 0; SMILES C[C@H]([NH3+])C(=O)[O-]
Reaction SMILES (left to right): CC(C)C[C@H](NC(=O)[C@H](C)[NH3+])C(=O)[O-].[H]O[H]>>CC(C)C[C@H]([NH3+])C(=O)[O-].C[C@H]([NH3+])C(=O)[O-]
Status: approved, chemically balanced.
Cross-references: MetaCyc RXN0-6979
